# TBP-TAF complex

Organism: Homo sapiens
Source: CORUM
Cell line: HeLa cells
Purification: affinity chromatography technology; far western blotting
Reference: PMID 7801123

Subunits (4):
- TAF1A (TATA-box binding protein associated factor, RNA polymerase I subunit A): TATA box-binding protein-associated factor RNA polymerase I subunit A
- TBP (TATA-box binding protein): TATA-box-binding protein
- TAF1C (TATA-box binding protein associated factor, RNA polymerase I subunit C): TATA box-binding protein-associated factor RNA polymerase I subunit C
- TAF1B (TATA-box binding protein associated factor, RNA polymerase I subunit B): TATA box-binding protein-associated factor RNA polymerase I subunit B

Functions: DNA binding; DNA-templated transcription
